Two independent pathways for PHA synthesis through (A) the PhaABC system, and (B) the Beta-oxidation pathway
Deciphering the Genome of Polyphosphate Accumulating Actinobacterium Microlunatus phosphovorus. Akatsuki Kawakoshi, et al. DNA Res. 2012 Oct;19(5):383-394. PMC3473371, F4

Two independent pathways for PHA synthesis through (A) the PhaABC system, and (B) the β-oxidation pathway. Enzymes for which putative genes were predicted in the M. phosphovorus genome are shadowed.
